Sgce (MGI:MGI:1329042)
Organism: Mus musculus
Type: Gene Ontology causal activity model

Other statements:
- Sgce (located in plasma membrane (part of cardiac muscle cell)) [direct assay: PMID 10481911]
- Sgce (located in plasma membrane (part of coronary artery; part of smooth muscle cell)) [direct assay: PMID 10481911]
- Sgce (located in plasma membrane) [author statement supported by traceable reference: PMID 9475163]